# oxidized 2-acyl-sn-glycero-3-phosphocholine

SwissLipids class SLM:000782271.
Parent class: 2-acyl-sn-glycero-3-phosphocholine
Formula: C9H19NO7PR
SMILES: P(OC[C@@H](CO)OC(*)=O)(=O)(OCC[N+](C)(C)C)[O-]
ChEBI: CHEBI:167119
Lipid structures in the class: 6